Organism: Gloeothece citriformis (strain PCC 7424) (Cyanothece sp. (strain PCC 7424))

Member: Anhydro-N-acetylmuramic acid kinase, gene anmK (PCC7424_1008), UniProt B7KIQ6, EC 2.7.1.170
  1,6-anhydro-N-acetyl-beta-muramate + ATP + H2O = N-acetyl-D-muramate 6-phosphate + ADP + H(+) [RHEA:24952]
  Function: Catalyzes the specific phosphorylation of 1,6-anhydro-N-acetylmuramic acid (anhMurNAc) with the simultaneous cleavage of the 1,6-anhydro ring, generating MurNAc-6-P. Is required for the utilization of anhMurNAc either imported from the medium or derived from its own cell wall murein, and thus plays a role in cell wall recycling.
  Evidence for the pathway: by sequence model

Pathway: 1,6-anhydro-N-acetylmuramate degradation (amino-sugar metabolism) in Gloeothece citriformis (strain PCC 7424) (Cyanothece sp. (strain PCC 7424)).
